EC 2.7.1.150: 1-phosphatidylinositol-3-phosphate 5-kinase (BRENDA) (part 2 of 2)
Reaction: ATP + 1-phosphatidyl-1D-myo-inositol 3-phosphate = ADP + 1-phosphatidyl-1D-myo-inositol 3,5-bisphosphate

Kang, Y.L.; Chou, Y.Y.; Rothlauf, P.W.; Liu, Z.; Soh, T.K.; Cureton, D.; Case, J.B.; Chen, R.E.; Diamond, M.S.; Whelan, S.P.J.; Kirchhausen, T. Inhibition of PIKfyve kinase prevents infection by Zaire ebolavirus and SARS-CoV-2 (2020), Proc. Natl. Acad. Sci. USA, 117, 20803-20813 .
Organisms: Homo sapiens
Protein: PIKFYVE (Q9Y2I7)
Natural substrates and products: ATP + 1-phosphatidyl-1D-myo-inositol 3-phosphate -> ADP + 1-phosphatidyl-1D-myo-inositol 3,5-bisphosphate
Cofactors: ATP
Metals and ions: Mg2+ (required)
Inhibitors (-): apilimod (an inhibitor of the main endosomal phosphatidylinositol-3-phosphate/phosphatidylinositol 5-kinase, PIKfyve, and potent inhibitor of SARS-CoV-2 strain 2019-nCoV/USA-WA1/2020. The compound prevents cytoplasmic entry of MeGFP-tagged vesicular stomatitis virus (VSV)-ebolavirus (EBOV) construct VSV-MeGFP-ZEBOV, inhibition of VSV mutant entry, overview. The virus particles are able to enter functional endosomes in presence of apilimod; HY-14644, apilimod inhibits enzyme PIKfyve and infection of SARS-CoV-2 virus. The IC50 of apilimod in experiments with authentic virus is remarkably similar to (or even more potent than) that obtained with chimeric VSV-SARS-CoV-2); vacuolin-1 (an inhibitor of the main endosomal phosphatidylinositol-3-phosphate/phosphatidylinositol 5-kinase, PIKfyve. The compound prevents cytoplasmic entry of MeGFP-tagged vesicular stomatitis virus (VSV)-ebolavirus (EBOV) construct VSV-MeGFP-ZEBOV, inhibition of VSV mutant entry, overview; vacuolin-1 inhibits enzyme PIKfyve)
Function: malfunction (the intracellular trafficking of pathogens, Zaire EBOV GP (VSV-MeGFPZEBOV) and SARS-CoV-2 S Wuhan-Hu-1 strain (VSV-eGFP-SARS-CoV-2), is elicited by inhibition of PIKfyve kinase via apilimod and vacuolin-1, small-molecule inhibitors of the main endosomal phosphatidylinositol-3-phosphate/phosphatidylinositol 5-kinase, PIKfyve); physiological function (analysis of the intracellular trafficking of pathogens elicited by inhibition of PIKfyve kinase)
Localisation: endosome membrane; endosome membrane (cytosolic face of endosomal membranes as part of a ternary complex with the PI(3,5)P2 5-phosphatase Sac3 and ArPIKfyve); vacuolar membrane
Source tissue: astroglial cell (astroglial SVG-A derived cells); SVG-A cell (astroglial-derived cells)
Application: drug development (potential for targeting this kinase in developing small-molecule antivirals against SARS-CoV-2. The infection is fully blocked by bafilomycin A1, which inhibits the vacuolar type H+-ATPase (V-ATPase) acidification activity. Apilimod and vacuolin-1 prevent cytoplasmic entry of VSV-MeGFP-ZEBOV (from Zaire ebolavirus VSV-ZEBOV)); drug development (the enzyme is a potential target for developing small-molecule antivirals against SARS-CoV-2)
Names used: class III lipid kinase; phosphatidylinositol-3-phosphate/phosphatidylinositol 5-kinase; PI-3P-5-kinase; PIKfyve